A drug

Properties:
* Formula: C43H66O14
* Exact mass: 806.4453
* Mol weight: 806.97

Efficacy:
* Cardiotonic

Targets:
* ATP1A

Pathways of the targets:
* Cardiac muscle contraction (hsa04260)
* Adrenergic signaling in cardiomyocytes (hsa04261)

Class:
* Cardiovascular agent
* DG01703  Cardiotonic
* DG01698  Cardiac glycoside
* DG01697  Digitalis cardiac glycoside

This drug is Acetyldigitoxin (INN).
KEGG drug D06881
Also called: Acylanid (TN)

Classification:
* Anatomical Therapeutic Chemical (ATC) classification > C CARDIOVASCULAR SYSTEM > C01 CARDIAC THERAPY > C01A CARDIAC GLYCOSIDES > C01AA Digitalis glycosides > C01AA01 Acetyldigitoxin
* Drug groups > Cardiovascular agent > DG01703  Cardiotonic > DG01698  Cardiac glycoside > DG01697  Digitalis cardiac glycoside
* Target-based classification of drugs > Enzymes > Hydrolases (EC3) > ATPase > ATP1A

Comment:
* Digitalis glycoside
* Same as: C22191
* ATC code: C01AA01

Cross-references:
* CAS: 1111-39-3
* PubChem: 49661781
* ChEBI: 53773
* LigandBox: D06881
* NIKKAJI: J217.225I
